Organism: Bos taurus
Assembly: Heterotrimer.

Components:
- COL9A3 (UniProt A0AAA9S8K3), 1 copy
- COL9A2 (Collagen alpha-2(IX) chain, UniProt C0HLN2), 1 copy
- COL9A1 (UniProt F1MND9), 1 copy

Evidence: biological system reconstruction evidence based on inference from background scientific knowledge used in manual assertion (ECO:0005547)
References: PMID 1916105, PMID 17876790

Complex: Collagen type IX trimer
Complex Portal accession: CPX-4105
Also called: Type IX collagen

Nonfibrillar collagen (FACIT) that associate to form a structure that links glycosaminoglycans to type II collagen fibrils. The molecules contain three functional regions. One region comprises one or two triple helical domains and serves for the interaction and adhesion of these molecules to the fibrils. A second region, comprising another triple helical domain, serves as a rigid arm that projects out of the fibril and a third region, which does not include triple helices and may serve for interaction with other matrix elements or with cells. The various triple helical domains are separated by short nontriple helical domains (NC domains). Type IX collagen is found in ECMs containing type II collagen as their main fibril-forming structure, such as hyaline cartilage and the vitreous body of the eye.

Properties: Triple-helices consisting of about 1000 amino acids per chain forming a coiled coil structure. Each polypeptide forms a left-handed helix in which every third residue, glycine, comes into the centre of the superhelix.

Gene Ontology: collagen type IX trimer (GO:0005594); zinc ion binding (GO:0008270); extracellular matrix structural constituent conferring tensile strength (GO:0030020)